A biochemical reaction

Equation
UDP-alpha-D-galactose + N-Acetyllactosamine <=> UDP + alpha-D-Galactosyl-1,3-beta-D-galactosyl-1,4-N-acetyl-D-glucosamine

Compounds
* UDP (C00015, C9H14N2O12P2)
* UDP-alpha-D-galactose (C00052, C15H24N2O17P2)
* N-Acetyllactosamine (C00611, C14H25NO11)
* alpha-D-Galactosyl-1,3-beta-D-galactosyl-1,4-N-acetyl-D-glucosamine (C04847, C20H35NO16)

Substrate-product pairs
* UDP / UDP-alpha-D-galactose (RC00005)
* N-Acetyllactosamine / alpha-D-Galactosyl-1,3-beta-D-galactosyl-1,4-N-acetyl-D-glucosamine (RC00049)

This reaction is UDP-alpha-D-galactose:N-acetyllactosamine 3-alpha-D-galactosyltransferase.
KEGG reaction R04531

Enzymes
* 2.4.1.152 4-galactosyl-N-acetylglucosaminide 3-alpha-L-fucosyltransferase (EC 2.4.1.87)

Comment
* Same as: R06145
